MNXR129818: amine N-methyltransferase

Reaction: S-adenosyl-L-homocysteine (MNXM1102167) + N-Methylnorharmane (MNXM168576) = (S)-S-adenosyl-L-methionine (MNXM1363766) + beta-carboline (MNXM43781)
Not balanced or not checked.
EC numbers: 2.1.1.49 (amine N-methyltransferase)

The same reaction in each source database:
- SABIO-RK 10544: S-Adenosyl-L-methionine + Norharmane = S-Adenosyl-L-homocysteine + N-Methylnorharmane
